Curated chemical-gene interactions, Comparative Toxicogenomics Database
Organism: Homo sapiens

The compound results in increased expression of mRNA:
- CDKN1A (PMID 15345676)

The compound results in increased expression of protein:
- CDKN1A (PMID 15345676)

The compound results in increased activity of protein:
- PPARG (PMID 15345676)

The compound results in decreased phosphorylation of protein:
- RB1 (PMID 15345676)

Interactions in context:
- 2-chloro-5-nitrobenzanilide inhibits the reaction [the compound results in increased expression of CDKN1A protein] (PMID 15345676)
- SP1 protein affects the reaction [the compound results in increased expression of CDKN1A protein] (PMID 15345676)
- SP4 protein affects the reaction [the compound results in increased expression of CDKN1A protein] (PMID 15345676)
- 2-chloro-5-nitrobenzanilide inhibits the reaction [the compound results in increased activity of PPARG protein] (PMID 15345676)

Compound: 1,1-bis(3'-indolyl)-1-(4-trifluoromethylphenyl)methane (MeSH C492909)
